Reaction: Protein N-phosphohistidine + D-Glucose <-> alpha-D-Glucose 6-phosphate + Protein histidine (SABIO-RK)

Lactococcus lactis subsp. lactis: protein-Npi-phosphohistidine---D-glucose phosphotransferase (EC 2.7.1.199). Source: Plasmid linkage of the D-tagatose 6-phosphate pathway in Streptococcus lactis: effect on lactose and galactose metabolism (PMID 6294064).
  - D-Glucose + Protein N-phosphohistidine => alpha-D-Glucose 6-phosphate + Protein histidine; pH 7.2, 25 °C; concentration(D-Glucose) 0 to 0.01 M, Km(D-Glucose) 4e-05 M, specific enz. activity 1.96e-06 mol s^-1 g^-1
  - Protein N-phosphohistidine + D-Glucose => Protein histidine + alpha-D-Glucose 6-phosphate; pH 7.2, 25 °C; Km(D-Glucose) 2e-05 M, specific enz. activity 7.683e-07 mol s^-1 g^-1, concentration(D-Glucose) 0.01 M
  - Protein N-phosphohistidine + D-Glucose => alpha-D-Glucose 6-phosphate + Protein histidine; concentration(D-Glucose) 0.01 M, specific enz. activity 3.317e-07 mol s^-1 g^-1
  - Protein N-phosphohistidine + D-Glucose => Protein histidine + alpha-D-Glucose 6-phosphate; specific enz. activity 5.833e-08 mol s^-1 g^-1, concentration(D-Glucose) 0.01 M
  - Protein N-phosphohistidine + D-Glucose => alpha-D-Glucose 6-phosphate + Protein histidine; specific enz. activity 5.667e-07 mol s^-1 g^-1, concentration(D-Glucose) 0.01 M
  - D-Glucose + Protein N-phosphohistidine => alpha-D-Glucose 6-phosphate + Protein histidine; specific enz. activity 1.317e-07 mol s^-1 g^-1, concentration(D-Glucose) 0.01 M
Salmonella typhimurium: protein-Npi-phosphohistidine---D-glucose phosphotransferase (EC 2.7.1.199).
  - Protein N-phosphohistidine + D-Glucose => Protein histidine + alpha-D-Glucose 6-phosphate; pH 7.5; concentration(Protein N-phosphohistidine) 2.5e-05 M, Km(D-Glucose) 1.5e-05 M, concentration(D-Glucose) 0.01 M
  - D-Glucose + Protein N-phosphohistidine => alpha-D-Glucose 6-phosphate + Protein histidine; pH 7.5; Km(D-Glucose) 1e-05 M
Streptococcus pyogenes: protein-Npi-phosphohistidine---D-glucose phosphotransferase (EC 2.7.1.199), Q48WG5. Source: Molecular characterization of group A Streptococcus maltodextrin catabolism and its role in pharyngitis (PMID 18485073).
  - D-Glucose + Protein N-phosphohistidine => Protein histidine + alpha-D-Glucose 6-phosphate; rate law Michaelis-Menten; Km(D-Glucose) 4.3e-06 M, concentration(D-Glucose) 5e-08 to 5e-05 M, Vmax 2.183e-09 mol/s
  - Protein N-phosphohistidine + D-Glucose => Protein histidine + alpha-D-Glucose 6-phosphate; Vmax 2.267e-09 mol/s, Km(D-Glucose) 4.1e-06 M, concentration(D-Glucose) 5e-08 to 5e-05 M
  - Protein N-phosphohistidine + D-Glucose => alpha-D-Glucose 6-phosphate + Protein histidine; Vmax 2.367e-09 mol/s, concentration(D-Glucose) 5e-08 to 5e-05 M, Km(D-Glucose) 5.1e-06 M
  - Protein N-phosphohistidine + D-Glucose => Protein histidine + alpha-D-Glucose 6-phosphate; Vmax 2.033e-09 mol/s, Km(D-Glucose) 4.7e-06 M, concentration(D-Glucose) 5e-08 to 5e-05 M
  - D-Glucose + Protein N-phosphohistidine => Protein histidine + alpha-D-Glucose 6-phosphate; Vmax 1.967e-09 mol/s, Km(D-Glucose) 4.8e-06 M, concentration(D-Glucose) 5e-08 to 5e-05 M
  - Protein N-phosphohistidine + D-Glucose => alpha-D-Glucose 6-phosphate + Protein histidine; Km(D-Glucose) 5.1e-06 M, Vmax 1.9e-09 mol/s, concentration(D-Glucose) 5e-08 to 5e-05 M
  - D-Glucose + Protein N-phosphohistidine => Protein histidine + alpha-D-Glucose 6-phosphate; concentration(D-Glucose) 5e-08 to 5e-05 M, Km(D-Glucose) 4.8e-06 M, Vmax 2.1e-09 mol/s
  - D-Glucose + Protein N-phosphohistidine => Protein histidine + alpha-D-Glucose 6-phosphate; Km(D-Glucose) 3.9e-06 M, concentration(D-Glucose) 5e-08 to 5e-05 M, Vmax 1.917e-09 mol/s